Relations of Homo sapiens S100Z in Comparative Toxicogenomics Database, through Pathway Commons

S100Z is affected by Arsenic [PMID 25304211]; Resveratrol [PMID 23557933]; benzo[a]pyrene [PMID 27901495]; disodium selenite [PMID 18175754].